A lipid-related gene of Rattus norvegicus (LIPID MAPS Proteome Database).

GO component: clathrin-coated vesicle (IEA); Golgi membrane (IEA); integral component of membrane (IEA); membrane raft (IEA); plasma membrane (IEA)
Domains: Marvel domain; Myelin and lymphocyte (MAL) protein

Name of this entry: Mall, mal, T-cell differentiation protein-like (Rattus norvegicus).